Automatic matches of the figure's words to Homo sapiens gene names (unchecked): APC, ATR, ATM, EGFR, CDC20, CDK1, RCC1, RAN, TPX2

Caption: Cell cycle-related networks correlated with the 26S proteasome delta subunit, non-ATPase 3 (PSMD3) family gene in breast cancer (BRCA). MetaCore pathway analysis of biological processes revealed that pathways related to "Cell cycle_Spindle assembly and chromosome separation" were significantly associated with BRCA development.
Paper: Prognostic and immune infiltration signatures of proteasome 26S subunit, non-ATPase (PSMD) family genes in breast cancer patients. Do Thi Minh Xuan, et al. Aging (Albany NY). 2021 Nov 30;13(22):24882-24913. PMC8660617, F11
Pathway figure: Prognostic and immune infiltration signatures of proteasome 26S subunit, non-ATPase (PSMD) family genes in breast cancer patients
